nLc6-Cer
KEGG glycan G01903
Also called: (Gal)2 (Glc)1 (GlcNAc)3 (Cer)1

[Properties]
- Mass: 1096 (Cer)
- Composition: (Gal)2 (Glc)1 (GlcNAc)3 (Cer)1

[Cross-references]
- CCSD
- :
- 11959
- 23946
- 37112
- GlyTouCan:
- G71275LL
- JCGGDB:
- JCGG-STR012851
